MNXR152615: 3 Hydroxyacyl ACPCoA Transacylase

Reaction: (R)-Hydroxyoctanoyl-CoA + acyl carrier protein = (R)-3-Hydroxyoctanoyl-[acyl-carrier protein] + CoA
Not balanced or not checked.
Compounds:
- (R)-Hydroxyoctanoyl-CoA (MNXM4930; biggM:R_3hocoa)
- acyl carrier protein (named as in the source reaction)
- (R)-3-Hydroxyoctanoyl-[acyl-carrier protein] (MNXM725895; biggM:3hoctACP), C19H35N2O9PS*, charge -1, SMILES [*]OP(=O)([O-])OCC(C)(C)C(O)C(=O)NCCC(=O)NCCSC(=O)CC(O)CCCCC
- CoA (MNXM727276; chebi:57287), C21H32N7O16P3S, charge -4, SMILES CC(C)(COP(=O)([O-])OP(=O)([O-])OC[C@H]1O[C@@H](N2C=NC3=C2N=CN=C3N)[C@H](O)[C@@H]1OP(=O)([O-])[O-])[C@@H](O)C(=O)NCCC(=O)NCCS

The same reaction in each source database:
- BiGG 3HAACOAT80 (3 Hydroxyacyl ACPCoA Transacylase): Acyl carrier protein + (R)-Hydroxyoctanoyl-CoA = (R)-3-Hydroxyoctanoyl-[acyl-carrier protein] + Coenzyme A
